Enfuvirtide Action Pathway (SMP0125964, PW127537)

Organism: Homo sapiens
Category: Metabolite Pathway / Drug Action

Description
Enfuvirtide is an HIV-1 gp41 fusion inhibitor used in patients experiencing HIV-1 replication who are already being treated with other anti-retrovirals. Enfuvirtide is a biomimetic peptide that was rationally designed to mimic components of the HIV-1 fusion machinery and displace them, preventing normal fusion. Enfuvirtide inhibits the envelope glycoprotein by binding to the first heptad-repeat in the gp41 subunut. This disrupts the final stage of fusion with the host cell, thereby preventing the initial attachment of the virus. This significantly decreases viral replication which limits the spread of further infection.

Proteins
T-cell surface glycoprotein CD4 (CD4, P01730)

Compounds and other labels in the diagram
Glycoprotein; Inhibition; Magnesium; Protein; Reverse Transcriptase

References
PMID 15231762, PMID 17139284, PMID 17016423, PMID 17053353, PMID 16160172, PMID 16891628, PMID 29126136